Organism: Bacillus subtilis 168
Source: DBTBS 4.1

Genes
Genes Synonyms Direction Genome position Function COG ID
yxeF
- 4065074..4065508

 
yxeG
- 4064536..4065093

 
yxeH
- 4063684..4064496 COG0561R

Operon evidence: Northern blotting (2.5 kb transcript)
Reference: Yoshida K, et al. (2000), BSORF
Comments: Internal promoter in front of yxeH, leading to a 0.9 kb transcript.

Promoters

No Data

Terminator

Terminator sequence Absolute position Position from stop codon Free energy [kcal/mol] Downstream of
AAAAAATCCAGCCTTCTAAAGGCTGGATTTTTTCGTTTTATTTG
     >>>>>>>>>>   <<<<<<<<<<
4063655..4063677
7..29
-17.7
yxeH

Regulated operon: yxeFGH
